# Solute carrier family 4 sodium bicarbonate cotransporter member 4 variant NBCe1B (gene SLC4A4, UniProt B2NIZ2, BMDBP02297)

Organism: Bos taurus
Type: enzyme
General function: Involved in inorganic anion exchanger activity

## Associated metabolites
Sodium; Hydrogen carbonate